One subsystem of iCstr1115FB23 (BioModels MODEL2304270002), a genome-scale metabolic model of Corynebacterium striatum: 15 reactions and 13 genes.

1. Aminomethyltransferase, EC 2.1.2.10
   5-Formyltetrahydrofolate + H+ → H2O + 5,10-Methenyltetrahydrofolate  (default)
   Genes: gcvT

2. Methenyltetrahydrofolate cyclohydrolase, EC 1.5.1.15, 3.5.4.9
   H2O + 5,10-Methenyltetrahydrofolate ⇌ 10-Formyltetrahydrofolate + H+  (default)
   Genes: I6I72_RS00460 or I6I72_RS04305

3. Phosphoribosylaminoimidazolecarboxamide formyltransferase, EC 2.1.2.3
   10-Formyltetrahydrofolate + 5-Amino-1-(5-Phospho-D-ribosyl)imidazole-4-carboxamide ⇌ 5-Formamido-1-(5-phospho-D-ribosyl)imidazole-4-carboxamide + 5,6,7,8-Tetrahydrofolate  (default)
   Genes: purH

4. Dihydrofolate reductase, EC 1.5.1.3
   7,8-Dihydrofolate + H+ + NADPH ⇌ NADP+ + 5,6,7,8-Tetrahydrofolate  (default)

5. Formate-tetrahydrofolate ligase, EC 6.3.4.3
   ATP + Formate + 5,6,7,8-Tetrahydrofolate → 10-Formyltetrahydrofolate + ADP + Phosphate  (default)
   Genes: I6I72_RS00460

6. Phosphoribosylglycinamide formyltransferase, EC 2.1.2.2
   10-Formyltetrahydrofolate + N1-(5-Phospho-D-ribosyl)glycinamide ⇌ N2-Formyl-N1-(5-phospho-D-ribosyl)glycinamide + H+ + 5,6,7,8-Tetrahydrofolate  (default)
   Genes: purT or purN

7. Glycine cleavage complex, EC 2.1.2.10
   S Aminomethyldihydrolipoylprotein CH6NS2X + 5,6,7,8-Tetrahydrofolate → Dihydrolipolprotein H2S2X + 5,10-Methylenetetrahydrofolate + Ammonium  (default)
   Genes: gcvT or (gcvH and gcvT)

8. Glycine hydroxymethyltransferase, reversible, EC 2.1.2.1
   L-Serine + 5,6,7,8-Tetrahydrofolate ⇌ Glycine + H2O + 5,10-Methylenetetrahydrofolate  (default)
   Genes: glyA

9. Methylenetetrahydrofolate dehydrogenase (NADP), EC 1.5.1.5
   5,10-Methylenetetrahydrofolate + NADP+ ⇌ 5,10-Methenyltetrahydrofolate + NADPH  (default)
   Genes: I6I72_RS04305

10. 5,10-methylenetetrahydrofolate reductase (NADH), EC 1.5.1.20
   H+ + 5,10-Methylenetetrahydrofolate + NADH → 5-Methyltetrahydrofolate + NAD+  (default)
   Genes: I6I72_RS07125

11. Methionine synthase, EC 2.1.1.13
   5-Methyltetrahydrofolate + L-Homocysteine → L-Methionine + 5,6,7,8-Tetrahydrofolate  (default)
   Genes: metE

12. 5 10 methylenetetrahydrofolatereductase  NADPH, EC 1.5.1.20
   H+ + 5,10-Methylenetetrahydrofolate + NADPH → 5-Methyltetrahydrofolate + NADP+  (default)
   Genes: I6I72_RS07125

13. Thymidylate synthase, EC 2.1.1.45
   DUMP + 5,10-Methylenetetrahydrofolate → 7,8-Dihydrofolate + DTMP  (default)
   Genes: I6I72_RS02930

14. Thymidylate synthase (FAD dependent), EC 2.1.1.148
   DUMP + H+ + 5,10-Methylenetetrahydrofolate + NADPH → DTMP + NADP+ + 5,6,7,8-Tetrahydrofolate  (default)
   Genes: thyX

15. 5 formethyltetrahydrofolate cyclo ligase, EC 6.3.3.2
   5-Formyltetrahydrofolate + ATP → ADP + 5,10-Methenyltetrahydrofolate + Phosphate  (default)
   Genes: I6I72_RS02640

Genes: purH, gcvT, I6I72_RS02640, I6I72_RS00460, purT, purN, gcvH, glyA, metE, I6I72_RS04305, I6I72_RS07125, I6I72_RS02930, thyX

Subsystem: One carbon pool by folate